Caption: Potential pathway regulated by ING3. (A) GeneMANIA analysis revealed interaction between ING3 and a core protein of the PI3K/AKT pathway, while Kyoto Encyclopedia of Genes and Genomes pathway analysis demonstrated that ING3 may regulate the PI3K/AKT pathway. (B) PI3K/Akt Pathway was involved in mTOR signaling. (C) PI3K/Akt Pathway. (D) PI3K/ Akt pathway involved in breast cancer. ING3, inhibitor of growth 3.
Paper: Overexpression of ING3 is associated with attenuation of migration and invasion in breast cancer. Huimeng Li, et al. Exp Ther Med. 2021 Jul;22(1):699. PMC8120550, F6
Pathway figure: Overexpression of ING3 is associated with attenuation of migration and invasion in breast cancer
